Organism: Homo sapiens
Source: CollecTRI
Content: signed transcription factor to target gene interactions collected from curated and text-mined resources

Activated targets (1):
- CXCL8 (C-X-C motif chemokine ligand 8): CytReg, ExTRI; PMID 11071890, 19542452, 23808420, 26340924

Targets with no sign in the literature, counted as activated by default (9):
- GCLM (glutamate-cysteine ligase modifier subunit): ExTRI; PMID 12007577
- GCLC (glutamate-cysteine ligase catalytic subunit): ExTRI; PMID 19282378
- HSPA9 (heat shock protein family A (Hsp70) member 9): ExTRI; PMID 20199942
- NOS2 (nitric oxide synthase 2): ExTRI; PMID 12381793
- PTGS2 (prostaglandin-endoperoxide synthase 2): ExTRI, NTNU curated; PMID 23808420
- HPGDS (hematopoietic prostaglandin D synthase): ExTRI; PMID 19282378
- IFNB1 (interferon beta 1): ExTRI, GOA, SIGNOR; PMID 10562553, 11203193, 19542452, 23808420, 24223729
- SERPINA1 (serpin family A member 1): ExTRI; PMID 19282378
- ABCC8 (ATP binding cassette subfamily C member 8): ExTRI; PMID 12381793

Transcription factor: NKRF (NFKB repressing factor)
